EC 2.7.1.95: kanamycin kinase

Reaction catalysed:
- kanamycin A + ATP = kanamycin 3'-phosphate + ADP + H(+)
Other names: aminoglycoside 3'-phosphotransferase; APH(3'); neomycin-kanamycin phosphotransferase
Comments:
- Also acts on the antibiotics neomycin, paromomycin, neamine, paromamine, vistamycin and gentamicin A.
- An enzyme from Pseudomonas aeruginosa also acts on butirosin.
Class: Transferases (EC 2.-.-.-) > Transferring phosphorus-containing groups (EC 2.7.-.-) > Phosphotransferases with an alcohol group as acceptor (EC 2.7.1.-)
Rhea reactions: kanamycin A + ATP = kanamycin 3'-phosphate + ADP + H(+) (RHEA:24256)

Swiss-Prot proteins (12 in 11 organisms):
- Acinetobacter baumannii: aphA-6 (P09885)
- Campylobacter jejuni: aphA-7 (P14508)
- Enterococcus faecalis (Streptococcus faecalis): aphA (P0A3Y5)
- Escherichia coli: aphA1 (P00551), aphA (P14509)
- Klebsiella pneumoniae: neo (P00552)
- Lactococcus lactis subsp. lactis (strain IL1403) (Streptococcus lactis): ymdC (Q02149)
- Niallia circulans (Bacillus circulans): aphA4 (P00553)
- Salmonella typhimurium: Q03447
- Staphylococcus aureus: aphA (P0A3Y6)
- Streptomyces fradiae (Streptomyces roseoflavus): aph (P00555)
- Streptomyces ribosidificus: rph (P13250)
